RHEA:44788: demethylmenaquinone methyltransferase

Enzyme classification: EC 2.1.1.163, demethylmenaquinone methyltransferase
Equation: 2-demethylmenaquinol-11 + S-adenosyl-L-methionine = menaquinol-11 + S-adenosyl-L-homocysteine + H(+)
Left side:
- 2-demethylmenaquinol-11: CHEBI:84548; formula C65H96O2, charge 0; SMILES CC(C)=CCC/C(C)=C/CC/C(C)=C/CC/C(C)=C/CC/C(C)=C/CC/C(C)=C/CC/C(C)=C/CC/C(C)=C/CC/C(C)=C/CC/C(C)=C/CC/C(C)=C/Cc1cc(O)c2ccccc2c1O
- S-adenosyl-L-methionine [S-adenosyl-L-methionine zwitterion]: CHEBI:59789; formula C15H23N6O5S, charge 1; SMILES C[S+](CC[C@H]([NH3+])C(=O)[O-])C[C@H]1O[C@@H](n2cnc3c(N)ncnc32)[C@H](O)[C@@H]1O
Right side:
- menaquinol-11: CHEBI:84547; formula C66H98O2, charge 0; SMILES CC(C)=CCC/C(C)=C/CC/C(C)=C/CC/C(C)=C/CC/C(C)=C/CC/C(C)=C/CC/C(C)=C/CC/C(C)=C/CC/C(C)=C/CC/C(C)=C/CC/C(C)=C/Cc1c(C)c(O)c2ccccc2c1O
- S-adenosyl-L-homocysteine [S-adenosyl-L-homocysteine zwitterion]: CHEBI:57856; formula C14H20N6O5S, charge 0; SMILES Nc1ncnc2c1ncn2[C@@H]1O[C@H](CSCC[C@H]([NH3+])C(=O)[O-])[C@@H](O)[C@H]1O
- H(+) [hydron]: CHEBI:15378; formula H, charge 1; SMILES [H+]
Reaction SMILES (left to right): CC(C)=CCC/C(C)=C/CC/C(C)=C/CC/C(C)=C/CC/C(C)=C/CC/C(C)=C/CC/C(C)=C/CC/C(C)=C/CC/C(C)=C/CC/C(C)=C/CC/C(C)=C/CC1=C(O)C2=CC=CC=C2C(O)=C1.C[S+](CC[C@H]([NH3+])C(=O)[O-])C[C@H]1O[C@@H](N2C=NC3=C2N=CN=C3N)[C@H](O)[C@@H]1O>>CC(C)=CCC/C(C)=C/CC/C(C)=C/CC/C(C)=C/CC/C(C)=C/CC/C(C)=C/CC/C(C)=C/CC/C(C)=C/CC/C(C)=C/CC/C(C)=C/CC/C(C)=C/CC1=C(O)C2=CC=CC=C2C(O)=C1C.NC1=NC=NC2=C1N=CN2[C@@H]1O[C@H](CSCC[C@H]([NH3+])C(=O)[O-])[C@@H](O)[C@H]1O.[H+]
Status: approved, chemically balanced.
Gene Ontology function: GO:0043770 demethylmenaquinone methyltransferase activity
Cross-references: MetaCyc RXN-9362
Specific form of: a 2-demethylmenaquinol + S-adenosyl-L-methionine = a menaquinol + S-adenosyl-L-homocysteine + H(+) (RHEA:42640)
